MRPL13
Organism: Homo sapiens
Identifier: Q9BYD1
Protein name: Large ribosomal subunit protein uL13m

Regulation collected from pathway and interaction resources:
1. Binding partners, no direction known: OXA1L [BioGRID, HINT; PMID 20601428, 33961781]

Intercellular roles and location: intracellular